Ageing and atherosclerosis: vascular intrinsic and extrinsic factors and potential role of IL-6
Ageing and atherosclerosis: vascular intrinsic and extrinsic factors and potential role of IL-6. Daniel J. Tyrrell, et al. Nat Rev Cardiol. 2020 Sep 11 :1-11. PMC7484613, F1

Ageing promotes the development and progression of atherosclerosis through different mechanisms, which might be related to age-induced elevations in circulating and intracellular IL-6 levels. During ageing, IL-6 signalling in bone marrow adipocytes increases. This increased IL-6 signalling might skew haematopoietic stem cells towards myeloid cell differentiation and increase the risk of mutations in genes encoding transcriptional regulators, such as TET2, that can result in the positive selection and expansion of clones of haematopoietic cells without clear development of malignancy or other known clonal disorder, a phenomenon known as clonal haematopoiesis of indeterminate potential (CHIP). Ageing can also have direct effects on haematopoietic stem cells (HSCs) that lead to CHIP. Clones of myeloid cells with a TET2 mutation show an increased production of IL-6 and IL-1β, which can contribute to accelerated atherosclerosis. Ageing can also have pro-atherogenic effects directly on the vasculature. Ageing is associated with an increase in the levels of IL-6, possibly mediated by increased production by vascular smooth muscle cells (VSMCs), and mitochondrial genomic instability and with a decline in mitochondrial function in the vasculature. The reduced mitochondrial function alters mitophagy and increases IL-6 levels, creating a positive feedback loop that accelerates atherogenesis. Vascular ageing also leads to the production of chemoattractants that increase myeloid cell recruitment into the arterial wall, further promoting atherosclerosis. Impaired mitochondrial function combined with reduced mitophagy might lead to increased levels of reactive oxygen species (ROS).

Text mining of the figure suggests these Homo sapiens genes: TET2, IL6, IL1B
